Curated chemical-gene interactions, Comparative Toxicogenomics Database
Organism: Rattus norvegicus

The compound results in decreased expression of protein:
- Bcl2, Ccnd1, Col10a1, Mmp13, Pcna, Sirt1 (PMID 29653943)
- Bcl2l1 (PMID 35307491)

The compound results in increased expression of protein:
- Bax, Ddit3 (PMID 29653943)
- Bbc3 (PMID 35307491)
- Ucp2 (PMID 32087266)

The compound results in increased expression of mRNA:
- Atf4, Ddit3 (PMID 29653943)
- Ucp2 (PMID 32087266)

The compound results in decreased expression of mRNA:
- Cebpb, Runx2, Sirt1 (PMID 29653943)

The compound results in increased acetylation of protein:
- Eif2ak3 (PMID 29653943)
- Tp53 (PMID 35307491)

The compound results in increased phosphorylation of protein:
- Eif2ak3, Eif2s1 (PMID 29653943)

The compound results in decreased phosphorylation of protein:
- Akt1 (PMID 35307491)

The compound results in increased cleavage of protein:
- Casp3 (PMID 35307491)

The compound results in decreased activity of protein:
- Sirt1 (PMID 22968147)

Interactions in context:
- [the compound results in decreased activity of SIRT1 protein] inhibits the reaction [Fructose results in increased expression of ACACA mRNA] (PMID 21212096)
- the compound inhibits the reaction [Dietary Fats results in increased expression of ACTA2 protein] (PMID 31981641)
- the compound inhibits the reaction [Resveratrol inhibits the reaction [Cadmium Chloride results in decreased phosphorylation of AKT1 protein]] (PMID 31433112)
- the compound inhibits the reaction [Resveratrol results in increased phosphorylation of AKT1 protein] (PMID 31433112)
- 4-phenylbutyric acid inhibits the reaction [the compound results in increased expression of ATF4 mRNA] (PMID 29653943)
- SIRT1 protein inhibits the reaction [the compound results in increased expression of ATF4 mRNA] (PMID 29653943)
- the compound inhibits the reaction [Resveratrol inhibits the reaction [Cadmium Chloride results in increased expression of ATF6 protein]] (PMID 31433112)
- the compound inhibits the reaction [betanin inhibits the reaction [Cisplatin results in increased expression of BAX protein]] (PMID 33661552)
- the compound inhibits the reaction [Resveratrol inhibits the reaction [Cadmium Chloride results in increased expression of BAX protein]] (PMID 31433112)
- DDIT3 protein affects the reaction [the compound results in increased expression of BAX protein] (PMID 29653943)
- [Potassium Dichromate results in increased abundance of chromium hexavalent ion] promotes the reaction [the compound results in increased expression of BAX protein] (PMID 35307491)
- SIRT1 protein inhibits the reaction [the compound results in increased expression of BAX protein] (PMID 29653943)
- [Potassium Dichromate results in increased abundance of chromium hexavalent ion] promotes the reaction [the compound results in increased expression of BBC3 protein] (PMID 35307491)
- [the compound co-treated with [Potassium Dichromate results in increased abundance of chromium hexavalent ion]] results in decreased expression of BCL2 protein (PMID 35307491)
- the compound inhibits the reaction [betanin inhibits the reaction [Cisplatin results in decreased expression of BCL2 protein]] (PMID 33661552)
- the compound inhibits the reaction [Resveratrol inhibits the reaction [Cadmium Chloride results in decreased expression of BCL2 protein]] (PMID 31433112)
- the compound inhibits the reaction [Resveratrol results in increased expression of BCL2 protein] (PMID 31433112)
- DDIT3 protein affects the reaction [the compound results in decreased expression of BCL2 protein] (PMID 29653943)
- SIRT1 protein inhibits the reaction [the compound results in decreased expression of BCL2 protein] (PMID 29653943)
- [the compound co-treated with [Potassium Dichromate results in increased abundance of chromium hexavalent ion]] results in decreased expression of BCL2L1 protein (PMID 35307491)
- the compound inhibits the reaction [Resveratrol inhibits the reaction [Cadmium Chloride results in increased cleavage of CASP3 protein]] (PMID 31433112)
- the compound promotes the reaction [[Potassium Dichromate results in increased abundance of chromium hexavalent ion] which results in increased cleavage of CASP3 protein] (PMID 35307491)
- [Potassium Dichromate results in increased abundance of chromium hexavalent ion] promotes the reaction [the compound results in increased cleavage of CASP3 protein] (PMID 35307491)
- DDIT3 protein affects the reaction [the compound results in decreased expression of CCND1 protein] (PMID 29653943)
- SIRT1 protein inhibits the reaction [the compound results in decreased expression of CCND1 protein] (PMID 29653943)
- DDIT3 protein affects the reaction [the compound results in decreased expression of CEBPB mRNA] (PMID 29653943)
- the compound inhibits the reaction [Dietary Fats results in increased expression of CLDN1 protein] (PMID 31981641)
- 4-phenylbutyric acid inhibits the reaction [the compound results in decreased expression of COL10A1 protein] (PMID 29653943)
- Resveratrol inhibits the reaction [the compound results in decreased expression of COL10A1 protein] (PMID 29653943)
- 4-phenylbutyric acid inhibits the reaction [the compound results in increased expression of DDIT3 mRNA] (PMID 29653943)
- 4-phenylbutyric acid inhibits the reaction [the compound results in increased expression of DDIT3 protein] (PMID 29653943)
- the compound inhibits the reaction [Resveratrol inhibits the reaction [Cadmium Chloride results in increased expression of DDIT3 protein]] (PMID 31433112)
- the compound inhibits the reaction [Resveratrol results in decreased expression of DDIT3 protein] (PMID 31433112)
- DDIT3 protein affects the reaction [the compound results in decreased expression of PCNA protein] (PMID 29653943)
- DDIT3 protein affects the reaction [the compound results in decreased expression of RUNX2 mRNA] (PMID 29653943)
- SIRT1 protein inhibits the reaction [the compound results in increased expression of DDIT3 mRNA] (PMID 29653943)
- SIRT1 protein inhibits the reaction [the compound results in increased expression of DDIT3 protein] (PMID 29653943)
- 4-phenylbutyric acid inhibits the reaction [the compound results in increased phosphorylation of EIF2AK3 protein] (PMID 29653943)
- SIRT1 protein inhibits the reaction [the compound results in increased phosphorylation of EIF2AK3 protein] (PMID 29653943)
- 4-phenylbutyric acid inhibits the reaction [the compound results in increased phosphorylation of EIF2S1 protein] (PMID 29653943)
- the compound inhibits the reaction [Dietary Fats results in increased expression of FN1 protein] (PMID 31981641)
- the compound inhibits the reaction [betanin inhibits the reaction [Cisplatin results in decreased expression of GCLM mRNA]] (PMID 33661552)
- the compound inhibits the reaction [betanin inhibits the reaction [Cisplatin results in increased expression of GPT protein]] (PMID 33661552)
- [the compound results in decreased activity of SIRT1 protein] inhibits the reaction [Fructose results in increased expression of HMGCR mRNA] (PMID 21212096)
- the compound inhibits the reaction [Resveratrol inhibits the reaction [Cadmium Chloride results in increased expression of HSPA5 protein]] (PMID 31433112)
- the compound inhibits the reaction [Dietary Fats results in decreased secretion of IL10 protein] (PMID 31981641)
- the compound inhibits the reaction [Dietary Fats results in increased secretion of IL1B protein] (PMID 31981641)
- the compound inhibits the reaction [Dietary Fats results in increased secretion of IL6 protein] (PMID 31981641)
- [the compound results in decreased activity of SIRT1 protein] which results in decreased expression of MAFA mRNA (PMID 22968147)
- Resveratrol inhibits the reaction [the compound results in decreased expression of MMP13 protein] (PMID 29653943)
- the compound inhibits the reaction [betanin inhibits the reaction [Cisplatin results in decreased expression of and affects the localization of NFE2L2 protein]] (PMID 33661552)
- [the compound results in decreased activity of SIRT1 protein] which results in decreased expression of NKX6-1 mRNA (PMID 22968147)
- SIRT1 protein inhibits the reaction [the compound results in decreased expression of PCNA protein] (PMID 29653943)
- the compound inhibits the reaction [Dietary Fats results in increased phosphorylation of PDGFRB protein] (PMID 31981641)
- the compound inhibits the reaction [betanin inhibits the reaction [Cisplatin results in decreased expression of PPARGC1A mRNA]] (PMID 33661552)
- the compound inhibits the reaction [betanin inhibits the reaction [Cisplatin results in increased acetylation of PPARGC1A protein]] (PMID 33661552)
- the compound inhibits the reaction [betanin inhibits the reaction [Cisplatin results in decreased activity of SIRT1 protein]] (PMID 33661552)
- the compound inhibits the reaction [betanin inhibits the reaction [Cisplatin results in decreased expression of SIRT1 mRNA]] (PMID 33661552)
- the compound promotes the reaction [Dietary Fats results in decreased expression of SIRT1 protein] (PMID 31981641)
- [the compound results in decreased activity of SIRT1 protein] inhibits the reaction [Fructose results in increased abundance of Cholesterol] (PMID 21212096)
- [the compound results in decreased activity of SIRT1 protein] inhibits the reaction [Fructose results in increased abundance of Glucose] (PMID 21212096)
- [the compound results in decreased activity of SIRT1 protein] which results in decreased susceptibility to Fructose (PMID 21212096)
- the compound inhibits the reaction [Dietary Fats results in decreased expression of SIRT3 protein] (PMID 31981641)
- the compound inhibits the reaction [Dietary Fats results in decreased expression of SIRT4 protein] (PMID 31981641)
- the compound inhibits the reaction [sesamin inhibits the reaction [Doxorubicin results in decreased expression of and results in decreased activity of SOD2 protein]] (PMID 24211423)
- the compound inhibits the reaction [sesamin results in increased expression of and results in increased activity of SOD2 protein] (PMID 24211423)
- the compound inhibits the reaction [Canagliflozin inhibits the reaction [Doxorubicin results in increased expression of SQSTM1 protein]] (PMID 39631538)
- the compound inhibits the reaction [Dietary Fats results in increased expression of STAT3 protein] (PMID 31981641)
- the compound inhibits the reaction [Dietary Fats results in increased expression of and results in increased secretion of TGFB1 protein] (PMID 31981641)
- [the compound co-treated with [Potassium Dichromate results in increased abundance of chromium hexavalent ion]] results in increased acetylation of TP53 protein (PMID 35307491)
- the compound inhibits the reaction [Resveratrol inhibits the reaction [Ethanol results in increased expression of UCP2 mRNA]] (PMID 32087266)
- the compound inhibits the reaction [Resveratrol inhibits the reaction [Ethanol results in increased expression of UCP2 protein]] (PMID 32087266)
- the compound inhibits the reaction [Dietary Fats results in increased expression of VIM protein] (PMID 31981641)

Effects on cell and tissue processes:
- the compound inhibits the reaction [[Dietary Fats affects 4-hydroxyproline metabolic process] which results in increased abundance of Hydroxyproline], in Kidney (PMID 31981641)
- the compound inhibits the reaction [Resveratrol results in increased activation of protein kinase A activity], in Duodenum (PMID 25849131)
- 4-phenylbutyric acid inhibits the reaction [the compound results in increased apoptotic process], in Fetus, Metatarsal Bones (PMID 29653943)
- [the compound co-treated with [Potassium Dichromate results in increased abundance of chromium hexavalent ion]] results in increased apoptotic process, in Ovary, Germ Cells (PMID 35307491)
- the compound inhibits the reaction [Resveratrol inhibits the reaction [Cadmium Chloride results in increased apoptotic process]], in Hippocampus, Neurons, Cells, Cultured (PMID 31433112)
- the compound results in increased apoptotic process, in Fetus, Metatarsal Bones (PMID 29653943)
- the compound results in increased apoptotic process, in Fetus, Metatarsal Bones, Chondrocytes, Cells, Cultured (PMID 29653943)
- the compound results in increased apoptotic process, in Ovary, Germ Cells (PMID 35307491)
- DDIT3 protein affects the reaction [the compound results in increased apoptotic process], in Fetus, Metatarsal Bones, Chondrocytes, Cells, Cultured (PMID 29653943)
- SIRT1 protein inhibits the reaction [the compound results in increased apoptotic process], in Fetus, Metatarsal Bones, Chondrocytes, Cells, Cultured (PMID 29653943)
- 4-phenylbutyric acid inhibits the reaction [the compound results in decreased bone growth], in Fetus, Metatarsal Bones, Cells, Cultured (PMID 29653943)
- the compound results in decreased bone growth, in Fetus, Metatarsal Bones (PMID 29653943)
- the compound results in decreased cell population proliferation, in Fetus, Metatarsal Bones, Chondrocytes, Cells, Cultured (PMID 29653943)
- SIRT1 protein affects the reaction [the compound results in decreased cell population proliferation], in Fetus, Metatarsal Bones, Chondrocytes, Cells, Cultured (PMID 29653943)
- the compound inhibits the reaction [Resveratrol inhibits the reaction [Cadmium Chloride results in decreased cellular metabolic process]], in Hippocampus, Neurons, Cells, Cultured (PMID 31433112)
- the compound inhibits the reaction [[Dietary Fats affects cellular response to DNA damage stimulus] which results in increased abundance of 8-Hydroxy-2'-Deoxyguanosine], in Kidney (PMID 31981641)
- 4-phenylbutyric acid inhibits the reaction [the compound results in decreased chondrocyte hypertrophy], in Fetus, Metatarsal Bones (PMID 29653943)
- the compound results in decreased chondrocyte hypertrophy, in Fetus, Metatarsal Bones (PMID 29653943)
- 4-phenylbutyric acid inhibits the reaction [the compound results in decreased chondrocyte proliferation], in Fetus, Metatarsal Bones (PMID 29653943)
- the compound results in decreased chondrocyte proliferation, in Fetus, Metatarsal Bones (PMID 29653943)
- the compound inhibits the reaction [betanin inhibits the reaction [Cisplatin results in increased collagen fibril organization]], in Liver (PMID 33661552)
- the compound inhibits the reaction [[Dietary Fats affects creatinine metabolic process] which results in increased abundance of Creatinine], in Serum (PMID 31981641)
- the compound inhibits the reaction [Resveratrol inhibits the reaction [Dietary Fats results in decreased glucose homeostasis]], in Duodenum (PMID 25849131)
- the compound inhibits the reaction [Resveratrol inhibits the reaction [[Dietary Fats results in decreased glucose homeostasis] which results in increased chemical synthesis of Glucose]], in Duodenum (PMID 25849131)
- the compound inhibits the reaction [[Dietary Fats affects glutathione biosynthetic process] which results in decreased abundance of Glutathione], in Kidney (PMID 31981641)
- the compound inhibits the reaction [[Dietary Fats affects glutathione biosynthetic process] which results in increased abundance of Glutathione Disulfide], in Kidney (PMID 31981641)
- the compound inhibits the reaction [[Resveratrol affects glutathione biosynthetic process] which results in increased abundance of Glutathione], in Hippocampus, Neurons, Cells, Cultured (PMID 31433112)
- the compound inhibits the reaction [Resveratrol inhibits the reaction [[Cadmium Chloride affects glutathione biosynthetic process] which results in decreased abundance of Glutathione]], in Hippocampus, Neurons, Cells, Cultured (PMID 31433112)
- the compound inhibits the reaction [betanin inhibits the reaction [Cisplatin results in increased inflammatory response]], in Liver (PMID 33661552)
- the compound inhibits the reaction [[Dietary Fats affects lipid catabolic process] which results in increased abundance of Malondialdehyde], in Kidney (PMID 31981641)
- [the compound co-treated with betanin] inhibits the reaction [Cisplatin results in increased necrotic cell death], in Hepatocytes (PMID 33661552)
- the compound inhibits the reaction [Resveratrol inhibits the reaction [Ethanol results in increased negative regulation of ATP biosynthetic process]], in Insulin-Secreting Cells, Cell Line, Tumor (PMID 32087266)
- the compound results in increased negative regulation of ATP biosynthetic process, in Insulin-Secreting Cells, Cell Line, Tumor (PMID 32087266)
- the compound inhibits the reaction [Resveratrol inhibits the reaction [Ethanol results in increased negative regulation of insulin secretion involved in cellular response to glucose stimulus]], in Insulin-Secreting Cells, Cell Line, Tumor (PMID 32087266)
- the compound results in increased negative regulation of insulin secretion involved in cellular response to glucose stimulus, in Insulin-Secreting Cells, Cell Line, Tumor (PMID 32087266)
- the compound inhibits the reaction [Canagliflozin inhibits the reaction [[Doxorubicin results in increased protein lipidation involved in autophagosome assembly] which results in increased protein import into nucleus]], in Myocytes, Cardiac, Cells, Cultured (PMID 39631538)
- the compound inhibits the reaction [[Dietary Fats affects reactive oxygen species biosynthetic process] which results in increased abundance of Reactive Oxygen Species], in Kidney Cortex (PMID 31981641)
- the compound inhibits the reaction [Resveratrol inhibits the reaction [[Cadmium Chloride results in increased reactive oxygen species biosynthetic process] which results in increased abundance of Reactive Oxygen Species]], in Hippocampus, Neurons, Cells, Cultured (PMID 31433112)
- the compound inhibits the reaction [Dietary Fats results in decreased superoxide dismutase activity], in Kidney (PMID 31981641)
- the compound inhibits the reaction [Acetylcholine affects vasodilation], in Aorta (PMID 23422569)
- Resveratrol inhibits the reaction [the compound inhibits the reaction [Acetylcholine affects vasodilation]], in Aorta (PMID 23422569)

Compound: 6-chloro-2,3,4,9-tetrahydro-1H-carbazole-1-carboxamide (MeSH C550547)
